Alkylated DNA repair protein alkB homolog 1 (gene ALKBH1, UniProt Q13686, HMDBP11611, locus 14q24.3); also called Alpha-ketoglutarate-dependent dioxygenase ABH1, DNA lyase ABH1, DNA oxidative demethylase ALKBH1

Organism: Homo sapiens
EC: 1.14.11.-, 1.14.11.51, 4.2.99.18, 1.14.11.33
Specific function: Dioxygenase that repairs alkylated single-stranded DNA and RNA containing 3-methylcytosine by oxidative demethylation. Requires molecular oxygen, alpha-ketoglutarate and iron. May have a role in placental trophoblast lineage differentiation (By similarity). Has DNA lyase activity and introduces double-stranded breaks at abasic sites. Cleaves both single-stranded DNA and double-stranded DNA at abasic sites, with the greatest activity towards double-stranded DNA with two abasic sites. DNA lyase activity does not require alpha-ketoglutarate and iron.
Domains: 2OG-FeII_Oxy_2 (PF13532)

Reactions:
DNA-base-CH(3) + Oxoglutaric acid + Oxygen = DNA-base + Formaldehyde + Succinic acid + CO(2) (experimental data)

Associated metabolites:
Oxoglutaric acid; Oxygen; Formaldehyde; Succinic acid; 5-Formylcytosine

Gene Ontology:
Biological process: developmental growth; DNA dealkylation involved in DNA repair; in utero embryonic development; neuron migration; oxidative demethylation; RNA repair; neuron projection development; DNA demethylation; placenta development
Cellular component: mitochondrion; nuclear euchromatin
Molecular function: ferrous iron binding; oxidoreductase activity, acting on single donors with incorporation of molecular oxygen, incorporation of two atoms of oxygen; chemoattractant activity; DNA-(apurinic or apyrimidinic site) lyase activity; methylcytosine dioxygenase activity